MRPS30: pathway-derived functional interactions
Reactome functional interaction network. Organism: Homo sapiens.

- MRPS30 acts on [catalysis, same complex, shared input] GADD45GIP1, MRPL1, MRPL10, MRPL11, MRPL12, MRPL13, MRPL14, MRPL15, MRPL16, MRPL17, MRPL18, MRPL19, MRPL2, MRPL20, MRPL21, MRPL22, MRPL23, MRPL24, MRPL27, MRPL28, MRPL3, MRPL30, MRPL32, MRPL33, MRPL34, MRPL35, MRPL36, MRPL37, MRPL38, MRPL39, MRPL4, MRPL40, MRPL41, MRPL42, MRPL43, MRPL44, MRPL45, MRPL46, MRPL47, MRPL48, MRPL49, MRPL50, MRPL51, MRPL52, MRPL53, MRPL54, MRPL55, MRPL57, MRPL58, MRPL9, OXA1L.
- MRPS30 is functionally linked, without direction, to [same complex, shared input] GFM1, GFM2, MRRF, MTIF2, MTIF3, MTRF1L, TUFM.
- MRPS30 is functionally linked, without direction, to [same complex] AURKAIP1, CHCHD1, DAP3, ERAL1, KGD4, MRPS10, MRPS11, MRPS12, MRPS14, MRPS15, MRPS16, MRPS17, MRPS18A, MRPS18B, MRPS18C, MRPS2, MRPS21, MRPS22, MRPS23, MRPS24, MRPS25, MRPS26, MRPS27, MRPS28, MRPS31, MRPS33, MRPS34, MRPS35, MRPS5, MRPS6, MRPS7, MRPS9, PTCD3.